EC 2.7.1.48: uridine kinase (BRENDA) (part 1 of 3)
Synonyms: kinase, uridine (phosphorylating), More, pyrimidine ribonucleoside kinase, ttCK, UCK, UCK1, UCK2, Udk, UK/UPRT1, uridine phosphokinase, uridine-cytidine kinase, uridine-cytidine kinase 2
KEGG pathways: Drug metabolism - other enzymes; Pyrimidine metabolism
MetaCyc pathways: CMP phosphorylation; nucleoside and nucleotide degradation (archaea); pyrimidine ribonucleosides salvage I
BRENDA pathways: pyrimidine metabolism

Sköld, O. Uridine kinase from ehrlich ascites tumor: purification and properties (1960), J. Biol. Chem., 235, 3273-3279.
Organisms: Mus musculus
Substrates and products: ATP + 5-fluorocytidine -> ADP + 5-fluorocytidine 5'-monophosphate; ATP + 5-fluorouridine -> ADP + 5-fluorouridine 5'-monophosphate; ATP + 6-azauridine -> ADP + 6-azauridine 5'-monophosphate; ATP + cytidine -> ADP + CMP; ATP + uridine -> ADP + UMP (no activity with CTP and UTP); GTP + uridine -> UMP + GDP; ITP + uridine -> IDP + UMP
Metals and ions: Fe2+ (can partially replace Mg2+); Fe2+ (59% of activity with Mg2+); Mg2+ (required for full activity); Mg2+ (between 0.5/1 and 1/1); Mn2+ (can partially replace Mg2+); Mn2+ (44 mM, 68% of activity with Mg2+); not activated by Ca2+ and Cu2+
Inhibitors (-): no substrate inhibition of cytidine and 5-fluorouridine at substrate concentrations higher than 0.5 mM; p-chloromercuribenzoate (0.17 mM, 67% inhibition, 0.69 mM, 82% inhibition, glutathione protects)
KM: 0.023 mM for cytidine (pH 7.4, 37°C); 0.03 mM for 5-fluorouridine (pH 7.4, 37°C); 0.048 mM for uridine (pH 7.4, 37°C); 0.5 mM for ATP (pH 7.4, 37°C)
Specific activity: 80.5 µmol/min/mg
Source tissue: Ehrlich ascites carcinoma cell
pH optimum: 5.5-8
pH range: 5-9 (approx. 50% of maximal activity at pH 5.0, approx. 70% of maximal activity at pH 9.0)
Temperature optimum: 37 °C (assay at)
Storage: -15°C, 2 to 3 months, occasional thawing, no loss of activity
Purification: protamine sulfate, CM-cellulose, ammonium sulfate, DEAE-cellulose, zone electrophoresis

Orengo, A.; Saunders, G.F. Regulation of a thermostable pyrimidine ribonucleoside kinase by cytidine triphosphate (1972), Biochemistry, 11, 1761-1767.
Organisms: Geobacillus stearothermophilus, Rattus norvegicus
Substrates and products: ATP + uridine -> ADP + UMP [Rattus norvegicus, Geobacillus stearothermophilus]
Inhibitors (-): CTP (80-85% inhibition at approx. 2 mM) [Geobacillus stearothermophilus]; CTP (complete inhibition at approx. 2 mM) [Rattus norvegicus]
KM: 0.21 mM for uridine [Geobacillus stearothermophilus]; 0.27 mM for uridine (37°C) [Rattus norvegicus]; 0.64 mM for uridine [Geobacillus stearothermophilus]; 1.6 mM for uridine [Geobacillus stearothermophilus]
Molecular weight: 109000 Da (sucrose density gradient centrifugation) [Geobacillus stearothermophilus]
Temperature optimum: 60 °C (higher activity than at 10°C and 37°C) [Geobacillus stearothermophilus]
Thermal stability: 59.5 °C (no loss of activity after 30 min) [Geobacillus stearothermophilus]; 59.5 °C (79% loss of activity after 4 min) [Rattus norvegicus]
Purification: streptomycin, ammonium sulfate, calcium phosphate, DEAE-cellulose [Geobacillus stearothermophilus]

Ahmed, N.K.; Baker, D.R. Properties of uridine-cytidine kinase derived from L1210 leukemia cells (1980), Cancer Res., 40, 3559-3563.
Organisms: Mus musculus
Protein: several isoenzymes
Substrates and products: ATP + cytidine -> ADP + CMP; ATP + uridine -> ADP + UMP
Inhibitors (-): 5'-Azido-5'-deoxycytidine; 5'-Azido-5'-deoxyuridine; 5'-O-Nitro-5-fluorouridine
Ki: 0.037 mM for 5'-Azido-5'-deoxycytidine
KM: 0.15 mM for cytidine; 0.23 mM for uridine; 0.349 mM for ATP
Source tissue: leukemia cell line (L-1210 cell line)

Drake, J.C.; Stoller, R.G.; Chabner, B.A. Characteristics of the enzyme uridine-cytidine kinase isolated from a cultured human cell line (1977), Biochem. Pharmacol., 26, 64-66.
Organisms: Homo sapiens
Substrates and products: ATP + 5-azacytidine -> ADP + 5-azacytidine 5'-monophosphate; ATP + cytidine -> ADP + CMP; ATP + uridine -> ADP + UMP
KM: 0.075 mM for cytidine; 0.14 mM for uridine; 11 mM for 5-azacytidine
Localisation: soluble
Source tissue: leukemia cell line (lymphoblastic CEM cell line)

Krystal, G.; Scholefield, P.G. The partial purification and properties of uridine kinase from Ehrlich ascites tumor cells (1973), Can. J. Biochem., 51, 379-389.
Organisms: Mus musculus
Substrates and products: ATP + uridine -> ADP + UMP
Source tissue: Ehrlich ascites carcinoma cell
Subunits: 120000 Da polymeric and 30000 Da monomeric form, gel filtration, sucrose density gradient centrifugation
Molecular weight: 120000 Da polymeric and 30000 Da monomeric form, gel filtration, sucrose density gradient centrifugation; 120000 Da (120000 Da polymeric and 30000 Da monomeric form, gel filtration, sucrose density gradient centrifugation)
Thermal stability: stabilized against thermal inactivation by uridine and ATP
Purification: partial purification

Orengo, A.; Kobayashi, S.H. Uridine-cytidine kinase from Novikoff ascites rat tumor and Bacillus stearothermophilus (1978), Methods Enzymol., 51, 299-307.
Organisms: Geobacillus stearothermophilus, Rattus norvegicus
Reaction and mechanism: ATP + uridine = ADP + UMP (ping-pong mechanism) [Rattus norvegicus, Geobacillus stearothermophilus]
Natural substrates and products: ATP + uridine -> ADP + UMP (first enzyme of pyrimidine salvage pathway) [Rattus norvegicus, Geobacillus stearothermophilus]
Substrates and products: ATP + uridine -> ADP + UMP (very low activity with CTP and UTP) [Rattus norvegicus, Geobacillus stearothermophilus]; dATP + uridine -> dADP + UMP [Rattus norvegicus, Geobacillus stearothermophilus]; dCTP + uridine -> dCDP + UMP (weak activity) [Rattus norvegicus, Geobacillus stearothermophilus]; dGTP + uridine -> dGDP + UMP [Rattus norvegicus, Geobacillus stearothermophilus]; dTTP + uridine -> dTDP + UMP (weak activity) [Rattus norvegicus, Geobacillus stearothermophilus]; dUTP + uridine -> dUDP + UMP [Rattus norvegicus, Geobacillus stearothermophilus]; GTP + uridine -> UMP + GDP (weak activity) [Rattus norvegicus, Geobacillus stearothermophilus]; ITP + uridine -> IDP + UMP (weak activity) [Rattus norvegicus, Geobacillus stearothermophilus]
Metals and ions: Mg2+ (required for full activity) [Rattus norvegicus, Geobacillus stearothermophilus]
Inhibitors (-): CTP (enzyme shows a temperature dependence of CTP inhibition) [Geobacillus stearothermophilus]; CTP (0.56 mM, 50% inhibition) [Rattus norvegicus]; UTP [Geobacillus stearothermophilus, Rattus norvegicus]
KM: 0.21 mM for uridine (pH 7.5, 10°C) [Geobacillus stearothermophilus]; 0.64 mM for uridine (pH 7.5, 37°C) [Geobacillus stearothermophilus]; 1.6 mM for uridine (pH 7.5, 60°C) [Geobacillus stearothermophilus]
Specific activity: 0.88 µmol/min/mg [Rattus norvegicus]; 4.33 µmol/min/mg [Geobacillus stearothermophilus]
Source tissue: Novikoff ascites tumor cell [Rattus norvegicus]
Temperature optimum: 37 °C (assay at) [Rattus norvegicus, Geobacillus stearothermophilus]; 60 °C (higher activity than at 10°C and 37°C) [Geobacillus stearothermophilus]
Storage: -20°C, 50% glycerol, at least 6 months, no loss of activity [Rattus norvegicus]; 4°C, at least 1 month, no loss of activity [Rattus norvegicus]; 4°C, sterile conditions, at least 2 years, no loss of activity enzyme [Geobacillus stearothermophilus]
Purification: streptomycin, ammonium sulfate, calcium phosphate, Sephadex G-200 [Rattus norvegicus]

Valentin-Hansen, P. Uridine-cytidine kinase from Escherichia coli (1978), Methods Enzymol., 51, 308-314.
Organisms: Escherichia coli
Substrates and products: ATP + cytidine -> ADP + CMP; ATP + uridine -> ADP + UMP (dGTP and GTP are the most efficient phosphate donors, activity with ATP and dATP is 10% and with dUTP, dCTP and dTTP 5% of that with GTP or dGTP); dGTP + uridine -> dGDP + UMP; GTP + 5-fluorocytidine -> GDP + 5-fluorocytidine 5'-monophosphate (40% of activity with uridine); GTP + 5-fluorouridine -> GDP + 5-fluorouridine 5'-monophosphate (60% of activity with uridine); GTP + 6-azauridine -> GDP 6-azauridine 5'-monophosphate (31% of activity with uridine); GTP + cytidine -> CMP + GDP; GTP + N-acetylcytidine -> GDP + N-acetylcytidine 5'-monophosphate (57% of activity with uridine); GTP + uridine -> UMP + GDP
Inhibitors (-): CTP; UTP
KM: 0.13 mM for cytidine (pH 7.8, 37°C); 0.35 mM for uridine (pH 7.8, 37°C)
Specific activity: 200 µmol/min/mg
Molecular weight: 90000 Da (gel filtration)
pH optimum: 7.8 (broad optimum)
Temperature optimum: 37 °C (assay at)
Stability: enzyme is unstable in crude extracts, especially in the presence of Mg2+
Storage: 4°C, 100 mM Tris-HCl, pH 7.8, 6 months, no loss of activity
Purification: ultracentrifugation, DEAE-cellulose, affinity chromatography on 5'amino-5'-deoxyuridine

Anderson, E.P. Uridine-cytidine kinase from a murine neoplasm (1978), Methods Enzymol., 51, 314-321.
Organisms: Mus musculus
Natural substrates and products: ATP + uridine -> ADP + UMP (enzyme is part of the anabolic pathway by which the preformed pyrimidine nucleosides are salvaged for nucleic acid biosynthesis)
Substrates and products: ATP + 5-azacytidine -> ADP + 5-azacytidine 5'-monophosphate; ATP + 5-fluorouridine -> ADP + 5-fluorouridine 5'-monophosphate; ATP + 6-azacytidine -> ADP + 6-azacytidine 5'-monophosphate; ATP + 6-azauridine -> ADP + 6-azauridine 5'-monophosphate; ATP + cytidine -> ADP + CMP (50% of activity with uridine); ATP + uridine -> ADP + UMP (no activity with thymine riboside, deoxyribosides, cytosine arabinoside, adenosine, purine deoxyribosides, UMP, CMP and deoxyribosides); dATP + uridine -> dADP + UMP (88% of activity with ATP); dCTP + uridine -> dCDP + UMP (50% of activity with ATP); dGTP + uridine -> dGDP + UMP (21% of activity with ATP); dUTP + uridine -> dUDP + UMP (67% of activity with ATP); GTP + uridine -> UMP + GDP (23% of the activity with ATP)
Metals and ions: Co2+ (13 mM, 66% of activity with Mg2+); Fe2+ (can partially replace Mg2+); Fe2+ (13 mM, 65% of activity with Mg2+); Mg2+ (required for full activity); Mn2+ (can partially replace Mg2+); Mn2+ (13 mM, 80% of activity with Mg2+); not activated by Ca2+ and Cu2+
Inhibitors (-): 5'-Amino-5-deoxyuridine; 5'-Azido-5-deoxyuridine; 5'-Deoxyuridine; 5'-Iodo-5'-deoxyuridine
KM: 0.045 mM for cytidine (pH 7.5, 25°C); 0.15 mM for uridine (pH 7.5, 25°C); 2.1 mM for ATP (pH 7.5, 25°C, cosubstrate cytidine); 3.6 mM for ATP (pH 7.5, 25°C, cosubstrate uridine)
Specific activity: 3.03 µmol/min/mg
Source tissue: mastocytoma cell (P815 cell line)
Molecular weight: 160000 Da (gel filtration)
pH optimum: 6.5-7
Stability: some loss of activity after repeated freezing and thawing
Purification: DEAE-cellulose, ammonium sulfate, hydroxyapatite

Orengo, A. Regulation of enzymic activity by metabolites. I. Uridine-cytidine kinase of Novikoff ascites rat tumor (1969), J. Biol. Chem., 244, 2204-2209.
Organisms: Rattus norvegicus
Reaction and mechanism: ATP + uridine = ADP + UMP (ping-pong mechanism)
Substrates and products: ATP + uridine -> ADP + UMP; dATP + uridine -> dADP + UMP; dGTP + uridine -> dGDP + UMP; dUTP + uridine -> dUDP + UMP
Metals and ions: Mg2+ (required for full activity)
Inhibitors (-): CTP (inhibition is partially lost upon ageing of the enzyme and CTP becomes effective as a phosphate donor); UTP
Specific activity: 0.88 µmol/min/mg
Source tissue: Novikoff ascites tumor cell
Storage: -20°C, 50% glycerol, at least 6 months, no loss of activity; 4°C, at least 1 month, no loss of activity
Purification: streptomycin, ammonium sulfate, calcium phosphate, Sephadex G-200
Names used: uridine-cytidine kinase

Payne, R.C.; Cheng, N.; Traut, T.W. Uridine kinase from Ehrlich ascites carcinoma. Purification and properties of homogeneous enzyme (1985), J. Biol. Chem., 260, 10242-10247.
Organisms: Mus musculus
Reaction and mechanism: ATP + uridine = ADP + UMP (sequential mechanism)
Natural substrates and products: ATP + uridine -> ADP + UMP (rate limiting enzyme of pyrimidine salvage pathway); ATP + uridine -> ADP + UMP (rate-limiting enzyme in anabolism of uridine and cytidine)
Substrates and products: ATP + 3-deazauridine -> ADP + 3-deazauridine 5'-monophosphate; ATP + 5-fluorouridine -> ADP + 5-fluorouridine 5'-monophosphate; ATP + 6-azauridine -> ADP + 6-azauridine 5'-monophosphate; ATP + cytidine -> ADP + CMP; ATP + uridine -> ADP + UMP
Inhibitors (-): CTP; UTP
KM: 0.04 mM for uridine (pH 8.0, 22°C); 0.057 mM for cytidine (pH 8.0, 22°C); 0.069 mM for 5-fluorouridine (pH 8.0, 22°C); 0.2 mM for 3-deazauridine (pH 8.0, 22°C); 0.34 mM for 6-azauridine (pH 8.0, 22°C); 0.45 mM for ATP (pH 8.0, 22°C)
Specific activity: 283 µmol/min/mg
Source tissue: Ehrlich ascites carcinoma cell
Subunits: x * 31000, enzyme exists in multiple interconvertible oligomeric forms, SDS-PAGE
Molecular weight: 31000 Da (x * 31000, enzyme exists in multiple interconvertible oligomeric forms, SDS-PAGE)
Temperature optimum: 22 °C (assay at); 37 °C (assay at)
Stability: pure enzyme is very sensitive to freezing
Storage: -20°C, 50% glycerol, several months, no loss of activity; 0°C, 8 weeks, 20% loss of activity
Purification: DE-52, ammonium sulfate, ATP-agarose column

Fulchignoni-Lataud, M.C.; Tuilie, M.; Roux, J.M. Uridine--cytidine kinase from foetal and adult rat liver. Purification and study of some properties (1976), Eur. J. Biochem., 69, 217-222.
Organisms: Rattus norvegicus
Protein: 2 forms of liver uridine kinase in foetus
Substrates and products: ATP + uridine -> ADP + UMP
Metals and ions: Mg2+ (required for full activity); Mg2+ (optimal Mg2+ to ATP ratio at 12 mM ATP: 1.25)
KM: 0.052 mM for uridine (37°C, adult liver uridine kinase); 0.37 mM for ATP (37°C, foetal liver uridine kinase); 0.37 mM for ATP (ATP in form of MgATP2-); 0.4 mM for uridine (37°C, foetal liver uridine kinase)
Specific activity: 0.06 µmol/min/mg (uridine kinase from adult animal); 57.49 µmol/min/mg (uridine kinase from foetal animal)
Source tissue: liver (foetal and adult)
Thermal stability: ATP protects foetal liver uridine kinase completely for 30 min at 37°C in crude extract; 45 °C (foetal liver uridine kinase, 50% loss of activity after 10 min, adult liver uridine kinase, no loss of activity after 10 min)
Stability: ATP protects the enzyme completely for 30 min at 37°C in crude extract
Storage: -20°C, several weeks, no loss of activity
Purification: streptomycin, ammonium sulfate, DEAE-cellulose

Liacouras, A.S.; Anderson, E.P. Uridine-cytidine kinase. Purification from a murine neoplasm and characterization of the enzyme (1975), Arch. Biochem. Biophys., 168, 66-73.
Organisms: Mus musculus
Substrates and products: ATP + 5-azacytidine -> ADP + 5-azacytidine 5'-monophosphate (39.1% of the activity with uridine); ATP + 5-fluorouridine -> ADP + 5-fluorouridine 5'-monophosphate (66.9% of the activity with uridine); ATP + 6-azacytidine -> ADP + 6-azacytidine 5'-monophosphate (60.4% of the activity with uridine); ATP + 6-azauridine -> ADP + 6-azauridine 5'-monophosphate (65.5% of the activity with uridine); ATP + cytidine -> ADP + CMP (50% of activity with uridine); ATP + cytidine -> ADP + CMP (35.6% of the activity with uridine); ATP + uridine -> ADP + UMP (no activity with thymine riboside, deoxyribosides, cytosine arabinoside, adenosine, purine deoxyribosides, UMP, CMP and deoxyribosides); ATP + uridine -> ADP + UMP (ATP most effective as phosphate donor); dATP + uridine -> dADP + UMP (20.5% of activity with ATP); dCTP + uridine -> dCDP + UMP (49.7% of activity with ATP); dGTP + uridine -> dGDP + UMP (23.5% of activity with ATP); dUTP + uridine -> dUDP + UMP (66.7% of activity with ATP); GTP + uridine -> UMP + GDP
Metals and ions: Co2+ (13 mM, 66% of activity with Mg2+); Fe2+ (can partially replace Mg2+); Fe2+ (13 mM, 65% of activity with Mg2+); Mg2+ (required for full activity); Mg2+ (maximal activity at 13 mM); Mn2+ (can partially replace Mg2+); Mn2+ (13 mM, 80% of activity with Mg2+); not activated by Ca2+ and Cu2+
Specific activity: 3.03 µmol/min/mg
Source tissue: mastocytoma cell (P815 cell line)
Molecular weight: 160000 Da (gel filtration)
pH optimum: 6.5-7
Temperature optimum: 37 °C (assay at)
Stability: complete loss of activity after storage at -18°C for 24 h in the presence of 0.1 mM dithiothreitol; to achieve stability phosphate buffers are used throughout purification and for storage of enzyme fractions
Storage: -18°C, phosphate buffer, pH 7.4-8.2, several months, no loss of activity
Purification: DEAE-cellulose, ammonium sulfate, hydroxyapatite

Liacouras, A.S.; Garvey, T.Q.; Millar, F.K.; Anderson, E.P. Uridine-cytidine kinase. Kinetic studies and reaction mechanism (1975), Arch. Biochem. Biophys., 168, 74-80.
Organisms: Mus musculus
Reaction and mechanism: ATP + uridine = ADP + UMP (sequential addition of both substrates to the enzyme to form a ternary complex)
Substrates and products: ATP + cytidine -> ADP + CMP; ATP + uridine -> ADP + UMP
KM: 0.045 mM for cytidine (pH 7.5, 25°C); 0.15 mM for uridine (pH 7.5, 25°C); 2.1 mM for uridine (pH 7.5, 25°C, cosubstrate cytidine); 3.6 mM for ATP (pH 7.5, 25°C, cosubstrate uridine)
Source tissue: mastocytoma cell (P815 cell line)

Cihak, A. Pb-precipitated protein fraction from calf brain containing highly active uridine kinase with different molecular properties (1975), FEBS Lett., 51, 133-136.
Organisms: Bos taurus
Protein: calf
Substrates and products: ATP + 6-azauridine -> ADP + 6-azauridine 5'-monophosphate; ATP + uridine -> ADP + UMP
Metals and ions: no metalloenzyme
Inhibitors (-): CTP (0.6 mM, approx. 80% inhibition of soluble enzyme, complete inhibition of Pb2+-precipitated enzyme); UTP
Source tissue: brain
Purification: ammonium sulfate, Pb2+-precipitation

Cihak, A. Stability of the insoluble form of uridine kinase coupled to Zn2+ or Pb2+ ions (1976), Hoppe-Seyler's Z. Physiol. Chem., 357, 345-350.
Organisms: Bos taurus
Protein: calf
Substrates and products: ATP + uridine -> ADP + UMP
Metals and ions: freeze dried preparations of uridine kinase precipitated by Pb2+ or Zn2+ are highly active
Activators (+): 2-mercaptoethanol (1-2.5 mM, 40-50% activation of Pb2+-precipitated uridine kinase); dithiothreitol (1-2.5 mM, 40-50% activation of Pb2+-precipitated uridine kinase)
Inhibitors (-): Ag+; CTP (0.1 mM, complete inhibition)
Source tissue: brain
pH stability: 4-7.5 (complete loss of activity below pH 4.0)
Thermal stability: 50 °C (3% loss of activity after 10 min); 100 °C (dry uridine kinase precipitated with Pb2+, 30% loss of activity after 1 h, dry uridine kinase precipitated with Zn2+, 25% loss of activity after 1 h)
Stability: stability of insoluble metal ion precipitated form of the enzyme
Storage: 5°C, Pb2+ or Zn2+-precipitated uridine kinase, 6 months, 10-15% loss of activity

Shen, F.; Look, K.Y.; Yeh, Y.A.; Weber, G. Increased uridine kinase (ATP: uridine 5'-phosphotransferase; EC 2.7.1.48) activity in human and rat tumors (1998), Cancer Biochem. Biophys., 16, 1-15.
Organisms: Homo sapiens, Rattus norvegicus
Substrates and products: ATP + uridine -> ADP + UMP [Rattus norvegicus]
KM: 0.5 mM for uridine (pH 7.6, 37°C, ovarian carcinoma) [Homo sapiens]; 0.8 mM for ATP (pH 7.6, 37°C, normal liver) [Rattus norvegicus]; 0.8 mM for uridine (pH 7.6, 37°C, normal liver) [Rattus norvegicus]; 5 mM for ATP (pH 7.6, 37°C, hepatoma cells) [Rattus norvegicus]; 5 mM for uridine (pH 7.6, 37°C, hepatoma cells) [Rattus norvegicus]; 11.5 mM for uridine (pH 7.6, 37°C, normal ovary) [Homo sapiens]
Specific activity: in hepatomas of slow and intermediate growth rates, uridine kinase activity increases 1.5-2.6fold, in hepatomas of rapid growth rates activity increases 5-6fold over that in normal livers [Rattus norvegicus]; 5-13fold increase of uridine kinase activity in ovarian carcinomas over the activity in normal ovaries [Homo sapiens]
Source tissue: adipose tissue (36% of liver activity) [Rattus norvegicus]; bone marrow (184% of liver activity) [Rattus norvegicus]; brain (248% of liver activity) [Rattus norvegicus]; heart (85% of liver activity) [Rattus norvegicus]; hepatoma cell (hepatoma 3924A cells, 2fold increase in activity during early log phase of prolifration) [Rattus norvegicus]; liver [Homo sapiens, Rattus norvegicus]; lung (142% of liver activity) [Rattus norvegicus]; ovarian cancer cell [Homo sapiens]; ovary [Homo sapiens]; renal cortex (160% of liver activity) [Rattus norvegicus]; skeletal muscle (95% of liver activity) [Rattus norvegicus]; spleen (212% of liver activity) [Rattus norvegicus]; testis (140% of liver activity) [Rattus norvegicus]; thymus (468% of liver activity) [Rattus norvegicus]
pH optimum: 7.2-7.6 (normal liver and hepatoma cells) [Rattus norvegicus]

Koizumi, K.; Shimamoto, Y.; Azuma, A.; Wataya, Y.; Matsuda, A.; Sasaki, T.; Fukushima, M. Cloning and expression of uridine/cytidine kinase cDNA from human fibrosarcoma cells (2001), Int. J. Mol. Med., 8, 273-278.
Organisms: Escherichia coli, Homo sapiens, Mus musculus, Saccharomyces cerevisiae
Substrates and products: ATP + 3'-deoxy-3'-ethynylcytidine -> ADP + 3'-deoxy-3'-ethynylcytidine 5'-monophosphate (recombinant uridine kinase, 20% of activity with uridine) [Homo sapiens]; ATP + 3'-deoxy-3'-ethynyluridine -> ADP + 3'-deoxy-3'-ethynyluridine 5'-monophosphate (recombinant uridine kinase, 20% of activity with uridine) [Homo sapiens]; ATP + 5-fluorouridine -> ADP + 5-fluorouridine 5'-monophosphate [Mus musculus]; ATP + 5-fluorouridine -> ADP + 5-fluorouridine 5'-monophosphate (recombinant uridine kinase) [Homo sapiens]; ATP + cyclopentenylcytosine -> ADP + cyclopentenylcytosine 5'-monophosphate (recombinant uridine kinase, 12% of activity with uridine) [Homo sapiens]; ATP + cytidine -> ADP + CMP [Mus musculus, Escherichia coli, Homo sapiens]; dATP + cytidine -> dADP + CMP (recombinant uridine kinase) [Homo sapiens]; dATP + uridine -> dADP + UMP [Mus musculus]; dATP + uridine -> dADP + UMP (recombinant uridine kinase) [Homo sapiens]; dCTP + cytidine -> dCDP + CMP (recombinant uridine kinase) [Homo sapiens]; dUTP + cytidine -> dUDP + CMP (recombinant uridine kinase) [Homo sapiens]; dUTP + uridine -> dUDP + UMP [Mus musculus]; dUTP + uridine -> dUDP + UMP (recombinant uridine kinase) [Homo sapiens]
Source tissue: adenocarcinoma cell (SW480 colorectal cells, uridine kinases mRNA expression is higher than in normal tissue) [Homo sapiens]; bone marrow (uridine kinases mRNA expression) [Homo sapiens]; fibrosarcoma cell [Homo sapiens]; HeLa-S3 cell (uridine kinases mRNA expression is higher than in normal tissue) [Homo sapiens]; kidney (uridine kinases mRNA expression) [Homo sapiens]; large intestine (uridine kinases mRNA expression) [Homo sapiens]; leukemia cell line (leukemia cells Hl-60, K562 and Molt-4, uridine kinases mRNA expression is higher than in normal tissue) [Homo sapiens]; leukocyte (peripheral blood leukocyte, uridine kinases mRNA expression) [Homo sapiens]; liver (uridine kinases mRNA expression) [Homo sapiens]; lung (uridine kinases mRNA expression) [Homo sapiens]; lung cancer cell (A549 lung carcinoma cells, uridine kinases mRNA expression is higher than in normal tissue) [Homo sapiens]; lymph node (uridine kinases mRNA expression) [Homo sapiens]; lymphoma cell (Raji and Daud Burkitt's lymphoma cells, uridine kinases mRNA expression is higher than in normal tissue) [Homo sapiens]; ovary (uridine kinases mRNA expression) [Homo sapiens]; small intestine (uridine kinases mRNA expression) [Homo sapiens]; spleen (uridine kinases mRNA expression) [Homo sapiens]
Cloning: expression in Escherichia coli [Homo sapiens]
Purification: recombinant His-tagged uridine kinase, Ni-nitrilotriacetic acid-Sepharose [Homo sapiens]

Van Rompay, A.R.; Norda, A.; Linden, K.; Johansson, M.; Karlsson, A. Phosphorylation of uridine and cytidine nucleoside analogs by two human uridine-cytidine kinases (2001), Mol. Pharmacol., 59, 1181-1186.
Organisms: Homo sapiens
Protein: UCK2 (Q9BZX2), UCK1 (Q9HA47) (UCK2 (Q9BZX2): uridine-cytidine kinase 2; UCK1 (Q9HA47): uridine-cytidine kinase 1)
Substrates and products: ATP + 2-thiocytidine -> ADP + 2-thiocytidine 5'-monophosphate (recombinant uridine kinase 2, 86% of activity with uridine); ATP + 2-thiocytidine -> ADP + 2-thiocytidine 5'-monophosphate (recombinant uridine kinase 1, 20% of activity with uridine); ATP + 3,4,5,6-tetrahydrouridine -> ADP + 3,4,5,6-tetrahydrouridine 5'-monophosphate (recombinant uridine kinase 1, 13% of activity with uridine); ATP + 3,4,5,6-tetrahydrouridine -> ADP + 3,4,5,6-tetrahydrouridine 5'-monophosphate (recombinant uridine kinase 2, 81% of activity with uridine); ATP + 3-deazauridine -> ADP + 3-deazauridine 5'-monophosphate (recombinant uridine kinase 2, 49% of activity with uridine); ATP + 3-methyluridine -> ADP + 3-methyluridine 5'-monophosphate (recombinant uridine kinase 2, 18% of activity with uridine); ATP + 4-thiouridine -> ADP + 4-thiouridine 5'-monophosphate (recombinant uridine kinase 1, 122% of activity with uridine); ATP + 4-thiouridine -> ADP + 4-thiouridine 5'-monophosphate (recombinant uridine kinase 2, 125% of activity with uridine); ATP + 5-bromouridine -> ADP + 5-bromouridine 5'-monophosphate (recombinant uridine kinase 1, 50% of activity with uridine); ATP + 5-bromouridine -> ADP + 5-bromouridine 5'-monophosphate (recombinant uridine kinase 2,6% of activity with uridine); ATP + 5-fluorocytidine -> ADP + 5-fluorocytidine 5'-monophosphate (recombinant uridine kinase 1, 37% of activity with uridine); ATP + 5-fluorocytidine -> ADP + 5-fluorocytidine 5'-monophosphate (recombinant uridine kinase 2, 184% of activity with uridine); ATP + 5-fluorouridine -> ADP + 5-fluorouridine 5'-monophosphate (recombinant uridine kinase 2, 89% of activity with uridine); ATP + 5-hydroxyuridine -> ADP + 5-hydroxyuridine 5'-monophosphate (recombinant uridine kinase 1, 14% of activity with uridine); ATP + 5-hydroxyuridine -> ADP + 5-hydroxyuridine 5'-monophosphate (recombinant uridine kinase 2, 12% of activity with uridine); ATP + 5-methoxyuridine -> ADP + 5-methoxyuridine 5'-monophosphate (recombinant uridine kinase 1, 122% of activity with uridine); ATP + 5-methoxyuridine -> ADP + 5-methoxyuridine 5'-monophosphate (recombinant uridine kinase 2, 92% of activity with uridine); ATP + 5-methylcytidine -> ADP + 5-methylcytidine 5'-monophosphate (recombinant uridine kinase 1, 9% of activity with uridine); ATP + 5-methylcytidine -> ADP + 5-methylcytidine 5'-monophosphate (recombinant uridine kinase 2, 30% of activity with uridine); ATP + 6-azacytidine -> ADP + 6-azacytidine 5'-monophosphate (recombinant uridine kinase 2, 75% of activity with uridine); ATP + 6-azauridine -> ADP + 6-azauridine 5'-monophosphate (recombinant uridine kinase 1, 38% of activity with uridine, recombinant uridine kinase 2, 148% of activity with uridine); ATP + cytidine -> ADP + CMP; ATP + N4-acetylcytidine -> ADP + N4-acetylcytidine 5'-monophosphate (recombinant uridine kinase 1, 142% of activity with uridine); ATP + N4-acetylcytidine -> ADP + N4-acetylcytidine 5'-monophosphate (recombinant uridine kinase 2, 84% of activity with uridine); ATP + N4-aminocytidine -> ADP + N4-aminocytidine 5'-monophosphate (recombinant uridine kinase 1, 20% of activity with uridine); ATP + N4-anisoylcytidine -> ADP + N4-anisoylcytidine 5'-monophosphate (recombinant uridine kinase 2, 12% of activity with uridine); ATP + N4-anisoylcytidine -> ADP + N4-anisoylcytidine 5'-monophosphate (recombinant uridine kinase 1, 20% of activity with uridine); ATP + N4-benzoylcytidine -> ADP + N4-benzoylcytidine 5'-monophosphate (recombinant uridine kinase 1, 68% of activity with uridine); ATP + N4-benzoylcytidine -> ADP + N4-benzoylcytidine 5'-monophosphate (recombinant uridine kinase 2, 51% of activity with uridine); ATP + uridine -> ADP + UMP (no activity with adenosine, guanosine and deoxyribonucleotides, no activity with CTP and UTP); GTP + uridine -> UMP + GDP
KM: 0.05 mM for uridine (pH 7.6, 37°C, recombinant uridine kinase 2); 0.086 mM for cytidine (pH 7.6, 37°C, recombinant uridine kinase 2); 0.3 mM for uridine (pH 7.6, 37°C, recombinant uridine kinase 1); 0.3 mM for cytidine (pH 7.6, 37°C, recombinant uridine kinase 1)
Source tissue: brain (low levels of uridine kinase 1 mRNA); heart (uridine kinase 1 mRNA); kidney (uridine kinase 1 mRNA); liver (uridine kinase 1 mRNA); placenta (low levels of uridine kinase 1 mRNA); placenta (uridine kinase 2 mRNA); skeletal muscle (uridine kinase 1 mRNA); small intestine (low levels of uridine kinase 1 mRNA); spleen (low levels of uridine kinase 1 mRNA)
Subunits: x * 30000, recombinant uridine kinase 1 and 2, SDS-PAGE
Molecular weight: 30000 Da (x * 30000, recombinant uridine kinase 1 and 2, SDS-PAGE)
Cloning: expression of UCK1 and 2 in Escherichia coli
Names used: UCK1; UCK2

Suzuki, N.N.; Koizumi, K.; Fukushima, M.; Matsuda, A.; Inagaki, F. Crystallization and preliminary X-ray analysis of human uridine-cytidine kinase 2 (2003), Acta Crystallogr. Sect. D, 59, 1477-1478.
Organisms: Homo sapiens
Protein: UCK2 (Q9BZX2)
Crystal structure: crystals of uridine kinase 2 and in complex with CTP, UTP, cytidine, ATPgammaS and with both cytidine and ATP, the latter complex diffracted to 1.8 A resolution

Appleby, T.C.; Larson, G.; Cheney, I.W.; Walker, H.; Wu, J.Z.; Zhong, W.; Hong, Z.; Yao, N. Structure of human uridine-cytidine kinase 2 determined by SIRAS using a rotating-anode X-ray generator and a single samarium derivative (2005), Acta Crystallogr. Sect. D, 61, 278-284.
Organisms: Homo sapiens
Protein: UCK2 (Q9BZX2)
Natural substrates and products: ATP + cytidine -> ADP + CMP (rate limiting enzyme of the pyrimidine-nucleotide salvage pathway); ATP + uridine -> ADP + UMP (rate limiting enzyme of the pyrimidine-nucleotide salvage pathway)
Substrates and products: ATP + cytidine -> ADP + CMP; ATP + uridine -> ADP + UMP
Metals and ions: Mg2+ (bound to enzyme, can be replaced by Sm2+); samarium (four binding sites two of which are located in the active sites)
Inhibitors (-): CTP (feedback inhibition); UTP (feedback inhibition)
Subunits: tetramer (two asymmetric dimers form a tetramer, crystal structure analysis)
Crystal structure: in complex with Mg2+, ADP, and CMP by sitting drop vapor diffusion method
Cloning: expressed with a glutathione-S-transferase tag
Purification: recombinant enzyme using glutathione-S-transferase tag
Application: medicine (target for antitumor and antiviral drug design)
Names used: uridine-cytidine kinase 2

Murata, D.; Endo, Y.; Obata, T.; Sakamoto, K.; Syouji, Y.; Kadohira, M.; Matsuda, A.; Sasaki, T. A crucial role of uridine/cytidine kinase 2 in antitumor activity of 3'-ethynyl nucleosides (2004), Drug Metab. Dispos., 32, 1178-1182.
Organisms: Homo sapiens
Natural substrates and products: ATP + 1-(3-C-ethynyl-beta-D-ribopentofuranosyl)cytosine -> ADP + 1-(3-C-ethynyl-beta-D-ribopentofuranosyl)cytosine 5'-phosphate (UCK2 enzyme activity required to produce the antitumoral active metabolite); ATP + 1-(3-C-ethynyl-beta-D-ribopentofuranosyl)uridine -> ADP + 1-(3-C-ethynyl-beta-D-ribopentofuranosyl)uridine 5'-phosphate (UCK2 enzyme activity required to produce the antitumoral active metabolite); ATP + cytidine -> ADP + CMP (rate limiting enzyme of the pyrimidine-nucleotide salvage pathway); ATP + uridine -> ADP + UMP (rate limiting enzyme of the pyrimidine-nucleotide salvage pathway)
Substrates and products: ATP + 1-(3-C-ethynyl-beta-D-ribopentofuranosyl)cytosine -> ADP + 1-(3-C-ethynyl-beta-D-ribopentofuranosyl)cytosine 5'-phosphate; ATP + 1-(3-C-ethynyl-beta-D-ribopentofuranosyl)uridine -> ADP + 1-(3-C-ethynyl-beta-D-ribopentofuranosyl)uridine 5'-phosphate; ATP + cytidine -> ADP + CMP; ATP + uridine -> ADP + UMP
Source tissue: HT-1080 cell (fibrosarcoma cell line highly resistant to 3-ethynyl nucleosides); NUGC-3 cell (gastric carcinoma cell line highly resistant to 3-ethynyl nucleosides)
Variants: R162W (no activity)
Subunits: 1 * 31000, UCK1, SDS-PAGE, 1 * 29000, UCK2, SDS-PAGE
Molecular weight: 29000 Da (1 * 31000, UCK1, SDS-PAGE, 1 * 29000, UCK2, SDS-PAGE); 31000 Da (1 * 31000, UCK1, SDS-PAGE, 1 * 29000, UCK2, SDS-PAGE)
Cloning: expressed as His-tag fusion protein in Escherichia coli BL21
Purification: recombinant protein using His-tag
Names used: two different enzymes termed UCK1 and UCK2 with 68.8% identity in the deduced amino acid sequence, increased expression of both forms in many tumor cells